Steroid biosynthesis
Mus musculus pathway, WikiPathways WP55
Classified as: steroid hormone biosynthetic pathway

How the pathway is wired (the order is not curated; it follows the arrows of the diagram):
1. Cholesterol -> Pregnenolone
2. Pregnenolone -> Progesterone (promoted by Group object (Hsd3b5, Hsd3b1, Hsd3b6, Hsd3b2, Hsd3b4, Hsd3b3))
3. Pregnenolone -> 17a-OH-pregnenolone (promoted by Cyp17a1)
4. Progesterone -> [Mineralcorticoid synthesis]
5. Progesterone -> 17a-OH-progesterone (promoted by Cyp17a1)
6. 17a-OH-progesterone -> [Glucocorticoid synthesis]
7. 17a-OH-progesterone -> Androstenedione (promoted by Hydroxyprogesterone aldolase)
8. Androstenedione -> Estrone (promoted by Steroid-19-hydroxylase)
9. Androstenedione <-> Testosterone (promoted by Hsd3b6)
10. Testosterone -> Estradiol (promoted by Steroid-19-hydroxylase)
11. Testosterone -> Dihydrotestosterone (promoted by F13b)
12. Estradiol -> Estrone (promoted by Group object (Hsd17b2, Hsd17b3, Hsd17b1, Hsd17b4, Hsd17b7))
13. 17a-OH-pregnenolone -> 17a-OH-progesterone (promoted by Group object (Hsd3b4, Hsd3b6, Hsd3b1, Hsd3b5, Hsd3b2, Hsd3b3))
14. 17a-OH-pregnenolone -> DHA (promoted by Hydroxyprogesterone aldolase)
15. DHA -> Androstenedione (promoted by Group object (Hsd3b2, Hsd3b3, Hsd3b6, Hsd3b4, Hsd3b5, Hsd3b1))
16. DHA -> Androstenediol
17. Androstenediol -> Testosterone (promoted by Group object (Hsd3b4, Hsd3b3, Hsd3b2, Hsd3b1, Hsd3b5, Hsd3b6))

Members (13): Hsd3b6, Cyp17a1, Hsd3b2, Hsd3b5, Hsd3b1, Hsd3b4, Hsd3b3, Hsd17b2, Hsd17b3, Hsd17b1, F13b, Hsd17b4, Hsd17b7

Compounds: 17a-OH-pregnenolone, Dihydrotestosterone, Androstenediol, Androstenedione, DHA, Estrone, Pregnenolone, Progesterone, Estradiol, 17a-OH-progesterone, Testosterone, Cholesterol

Linked pathways: Mineralcorticoid synthesis; Glucocorticoid synthesis
Diagram labels: * 3-beta-OH-delta-steroid DH & steroid isomerase =; ** Estradiol-17-beta DH = DHB